Kinetic measurements of one enzymatic reaction
Escherichia coli: GDP-L-fucose synthase (EC 1.1.1.271).
  reverse direction; rate law Michaelis-Menten; recombinant; pH 7, 37 °C; concentration(GDP-4-dehydro-D-rhamnose) 5e-06 to 0.0001 M, Vmax 0.006058 ± 0.0003533 mol s^-1 g^-1, kcat/Km(GDP-4-dehydro-D-rhamnose) 135 ± 8.333 M^-1 s^-1, concentration(NADPH) 2e-05 M, Km(GDP-4-dehydro-D-rhamnose) 2.9e-05 ± 1.4e-06 M
  reverse direction; rate law Michaelis-Menten; recombinant; pH 7, 37 °C; concentration(GDP-4-dehydro-D-rhamnose) 3e-05 M, kcat/Km(NADPH) 438.3 ± 25 M^-1 s^-1, concentration(NADPH) 1e-05 to 7e-05 M, Km(NADPH) 9e-06 ± 8e-07 M, Vmax 0.006058 ± 0.0003533 mol s^-1 g^-1
  reverse direction; rate law Competitive product inhibition; recombinant; pH 7, 37 °C; concentration(GDP-4-dehydro-D-rhamnose) 5e-06 to 0.0001 M, concentration(NADPH) 1e-05 to 7e-05 M, Ki(NADP+) 6.93e-05 ± 5.9e-06 M, concentration(NADP+) 5e-06 to 0.0001 M
  reverse direction; rate law Competitive product inhibition; recombinant; pH 7, 37 °C; Ki(GDP-L-fucose) 5.53e-05 ± 3.9e-06 M, concentration(GDP-4-dehydro-D-rhamnose) 5e-06 to 0.0001 M, concentration(NADPH) 1e-05 to 7e-05 M, concentration(GDP-L-fucose) 2e-05 to 0.00014 M
  reverse direction; rate law Competitive product inhibition; recombinant; pH 7, 37 °C; concentration(GDP) 0 to 0.00012 M, Ki(GDP) 6.05e-05 ± 6.8e-06 M, concentration(GDP-4-dehydro-D-rhamnose) 5e-06 to 0.0001 M, concentration(NADPH) 1e-05 to 7e-05 M

Reaction: NADP+ + GDP-L-fucose <-> H+ + NADPH + GDP-4-dehydro-D-rhamnose (SABIO-RK)